MNXR185090: reaction in the MetaNetX namespace

Reaction: N-acetyl-D-glucosamine (MNXM1105935) [side 1] + H(+) (MNXM1) [side 2] + N(pros)-phospho-L-histidine residue (MNXM726468) [side 2] = N-acetyl-beta-D-glucosamine 6-phosphate (MNXM1364174) [side 2] + Protein-Histidines (MNXM680853) [side 2]
Mass and charge balanced. Transport between compartments.
Compounds:
- N-acetyl-D-glucosamine (MNXM1105935; chebi:506227), C8H15NO6, charge 0, SMILES CC(=O)N[C@H]1C(O)O[C@H](CO)[C@@H](O)[C@@H]1O
- H(+) (MNXM1; mnx:PROTON), H, charge 1, SMILES [H+]
- N(pros)-phospho-L-histidine residue (MNXM726468; chebi:64837), C6H6N3O4P*2, charge -2, SMILES [*]N[C@@H](CC1=CN=CN1P(=O)([O-])[O-])C([*])=O
- N-acetyl-beta-D-glucosamine 6-phosphate (MNXM1364174; chebi:58826), C8H14NO9P, charge -2, SMILES CC(=O)N[C@@H]1[C@@H](O)[C@H](O)[C@@H](COP(=O)([O-])[O-])O[C@H]1O
- Protein-Histidines (MNXM680853; seedM:cpd27934), C6H8N3O*2, charge 1, SMILES [*][NH2+][C@@H](CC1=CNC=N1)C([*])=O

The same reaction in each source database:
- ModelSEED rxn43331: N-Acetyl-D-glucosamine [outside] + PTSH-PHOSPHORYLATED [inside] = N-Acetyl-D-glucosamine 6-phosphate [inside] + Protein-Histidines [inside]
